Reaction: iron(III) dicitrate [side 1] + H(+) [side 1] + ADP [side 1] + phosphate [side 1] = iron(III) dicitrate [side 2] + ATP [side 1] + H2O [side 1]
Mass and charge balanced. Transport between compartments.
Compounds:
- iron(III) dicitrate (MNXM1107802; metacycM:FERRIC-CITRATE-COMPLEX), C12H16FeO14, charge -6, SMILES [O-]C1CC2(O)CC([O-])O[Fe]34(O1)(OC([O-])CC(O)(CC([O-])O3)C([O-])O4)OC2[O-]
- H(+) (MNXM1; mnx:PROTON), H, charge 1, SMILES [H+]
- ADP (MNXM40333; chebi:456216), C10H12N5O10P2, charge -3, SMILES NC1=NC=NC2=C1N=CN2[C@@H]1O[C@H](COP(=O)([O-])OP(=O)([O-])[O-])[C@@H](O)[C@H]1O
- phosphate (MNXM9; chebi:43474), HO4P, charge -2, SMILES [H]OP(=O)([O-])[O-]
- ATP (MNXM3; chebi:30616), C10H12N5O13P3, charge -4, SMILES NC1=NC=NC2=C1N=CN2[C@@H]1O[C@H](COP(=O)([O-])OP(=O)([O-])OP(=O)([O-])[O-])[C@@H](O)[C@H]1O
- H2O (WATER; mnx:WATER), H2O, charge 0, SMILES [H]O[H]

The same reaction in each source database:
- MetaCyc: ATP [inside] + iron(III) dicitrate [outside] + H2O [inside] => ADP [inside] + phosphate [inside] + iron(III) dicitrate [inside] + H+ [inside]

Names: ABC-type ferric citrate transporter
EC numbers: 7.2.2.18 (ABC-type ferric citrate transporter)
Source identifiers: MetaCyc ABC-9-RXN
MetaNetX MNXR191425
